probable transcriptional regulator (PA1603)

Organism: Pseudomonas aeruginosa PAO1
Location: Unknown
General function: regulation of transcription, DNA-templated
Specific function: sequence-specific DNA binding transcription factor activity